Ortholog: mast cell peptidase 1
KEGG ortholog K08661
Symbol: MCPT1
EC: 3.4.21.-

## Functional classification
* KEGG Orthology (KO) > Brite Hierarchies > Protein families: metabolism > Peptidases and inhibitors
* Peptidases and inhibitors > Serine peptidases > Family S1: chymotrypsin family

## Genes in model organisms
* Mus musculus (house mouse): Mcpt1

## References
* Rychter JW et al. Impairment of intestinal barrier and secretory function as well as egg excretion during intestinal schistosomiasis occur independently of mouse mast cell protease-1. Parasite Immunol 32:221-31 (2010) doi:10.1111/j.1365-3024.2009.01182.x
* Ghildyal N et al. IL-10 induces transcription of the gene for mouse mast cell protease-1, a serine protease preferentially expressed in mucosal mast cells of Trichinella spiralis-infected mice. J Immunol 149:2123-9 (1992) PMID:1517575
